MNXR159998: Long O-antigen consisting of 25 repeat units group O:50 to lipopolysaccharide ligase

Reaction: Extracellular lipopolysaccharide group O:50 with a long O antigen polysaccharide (MNXM1092153) + undecaprenyl diphosphate (MNXM1364680) = Periplasmic O antigen group O:50 polysaccharide with a long chain length (25 repeat units) (MNXM1092361) + Core oligosaccharide lipid A (MNXM47647)
Not balanced or not checked.
Compounds:
- Extracellular lipopolysaccharide group O:50 with a long O antigen polysaccharide (MNXM1092153; biggM:LPS50__L)
- undecaprenyl diphosphate (MNXM1364680; chebi:53042), C55H92O7P2, charge 0, SMILES CC(C)=CCCC(C)=CCCC(C)=CCCC(C)=CCCC(C)=CCCC(C)=CCCC(C)=CCCC(C)=CCCC(C)=CCCC(C)=CCCC(C)=CCOP(=O)(O)OP(=O)(O)O
- Periplasmic O antigen group O:50 polysaccharide with a long chain length (25 repeat units) (MNXM1092361; biggM:OA50__L)
- Core oligosaccharide lipid A (MNXM47647; biggM:colipa), C176H307N2O100P4, charge -7, SMILES CCCCCCCCCCCCCC(=O)OC(CCCCCCCCCCC)CC(=O)OC1C(NC(=O)CC(CCCCCCCCCCC)OC(=O)CCCCCCCCCCC)C(OCC2OC(OP(=O)([O-])O)C(NC(=O)CC(O)CCCCCCCCCCC)C(OC(=O)CC(O)CCCCCCCCCCC)C2O)OC(COC2(C(=O)[O-])CC(OC3(C(=O)[O-])CC(OC4(C(=O)[O-])CC(O)C(O)C(C(O)CO)O4)C(OC4OC(C)C(O)C(O)C4O)C(C(O)CO)O3)C(OC3OC(C(O)CO)C(OP(=O)([O-])O)C(OC4OC(C(O)COC5OC(C(O)CO)C(O)C(O)C5O)C(OP(=O)([O-])O)C(OC5OC(COC6OC(CO)C(O)C(O)C6O)C(O)C(OC6OC(CO)C(O)C(O)C6OC6OC(COC7OC(C(O)CO)C(O)C(O)C7O)C(O)C(O)C6O)C5O)C4O)C3O)C(C(O)CO)O2)C1OP(=O)([O-])O

The same reaction in each source database:
- BiGG OA50LL (Long O-antigen consisting of 25 repeat units group O:50 to lipopolysaccharide ligase): H+ + Undecaprenyl diphosphate + Extracellular lipopolysaccharide group O:50 with a long O antigen polysaccharide = Core oligosaccharide lipid A + Periplasmic O antigen group O:50 polysaccharide with a long chain length (25 repeat units)
